STARD13 (StAR-related lipid transfer (START) domain containing 13)
Signalling relations curated in SPIKE. Organism: Homo sapiens.

- Member of: RhoGAPs (family)
- Interacts with: TIFA (IP) [PMID 14697242]; EWSR1 (Y2H) [PMID 16189514]; TUBA4A (IP) [PMID 14697242]; GPRIN2 (Y2H) [PMID 16189514]; XIAP (Y2H) [PMID 16189514]; SMAD1 (Y2H) [PMID 15231748]; ENO1 (IP) [PMID 16713569]; DLC1 (IP) [PMID 17353931]